Complex: ARL3-RP2-UNC119 complex
Species: Homo sapiens
Database: CORUM
Functions: GTPase activity; visual perception; photoreceptor activity; photoreceptor cell cilium
Disease: Mutations in ARL3, RP2, and UNC119 cause retinitis pigmentosa (PMID: 28698599).
Cell line: in vitro
Purification: fluorescence polarization spectroscopy; chromatography technology
Reference: PMID 18588884

Subunits (3):
- ARL3 (ARF like GTPase 3): ADP-ribosylation factor-like protein 3
- RP2 (RP2 activator of ARL3 GTPase): Protein XRP2
- UNC119 (unc-119 lipid binding chaperone): Protein unc-119 homolog A
